EC 5.1.3.30: D-psicose 3-epimerase (BRENDA) (part 2 of 2)
Reaction: D-psicose = D-fructose

Zhang, W.; Li, H.; Zhang, T.; Jiang, B.; Zhou, L.; Mu, W. Characterization of a D-psicose 3-epimerase from Dorea sp. CAG317 with an acidic pH optimum and a high specific activity (2015), J. Mol. Catal. B, 120, 68-74 .
Organisms: Dorea sp. CAG:317
Natural substrates and products: D-psicose <=> D-fructose
Substrates and products: D-fructose <=> D-psicose; the equilibrium ratio between D-fructose and D-psicose is approximately 30:70 for the recombinant enzyme, elevated temperature does not significantly shift the equilibrium toward D-psicose. The conversion ratio of D-fructose to D-psicose is calculated to be 30.1%, 31.5%, 31.8%, 31.4%, 31.1%, 31.0%, 30.4%, 29.2%, and 28.6% when the reaction temperature is 40°C, 45°C, 50°C, 55°C, 60°C, 65°C, 70°C, 75°C, and 80°C, respectively
Metals and ions: Co2+ (best metal cofactor, has no effect on pH stability and slightly imporves temperature); Fe2+ (26.59% of the activity with Co2+ at 1 mM); Mn2+ (81.24% of the activity with Co2+ at 1 mM); metal-dependent enzyme, no activity without presence of divalent metal ion; Ni2+ (7.96% of the activity with Co2+ at 1 mM); Zn2+ (1.75% of the activity with Co2+ at 1 mM)
Inhibitors (-): Ba2+; Ca2+; Cu2+
kcat/KM: 3.32 mM-1 s-1 for D-fructose (recombinant enzyme, pH 6.0, 70°C); 6.9 mM-1 s-1 for D-psicose (recombinant enzyme, pH 6.0, 70°C)
Specific activity: 806 µmol/min/mg (purified recombinant enzyme, pH 6.0, 70°C, 1 mM Co2+)
Subunits: homotetramer (4 * 33000, SDS-PAGE)
pH optimum: 6
Temperature optimum: 70 °C
pH stability: 5.5-8.5 (the purified recombinant enzyme retains more than 80% of initial activity when incubated for 2 h at pH values from pH 5.5 to pH 8.5)
Thermal stability: Co2+ slightly improves the thermostability of the enzyme; 40-70 °C (the purified recombinant enzyme retains 70% and 30% of its initial activity after 4 h of incubation at 40°C and 50°C, respectively, 55% activity remaining after 0.5 h at 60°C, complete inactivation after 0.5 h at 70°C)
Cloning: gene dpe, recombinant expression of His-tagged enzyme in Escherichia coli strain BL21(DE3)
Purification: recombinant His-tagged enzyme from Escherichia coli strain BL21(DE3) by nickel affinity chromatography and dialysis
Application: synthesis (the recombinant Dorea sp. DPEase displays significantly higher specific activity at acidic pHs and remarkably higher productivity of D-psicose at pH 6.0, indicating that it is appropriate for use as a different source of D-psicose producing enzyme)
Names used: DPEase

Zhang, W.; Zhang, T.; Jiang, B.; Mu, W. Biochemical characterization of a D-psicose 3-epimerase from Treponema primitia ZAS-1 and its application on enzymatic production of D-psicose (2016), J. Sci. Food. Agric., 96, 49-56 .
Organisms: Treponema primitia, Treponema primitia ZAS-1
Natural substrates and products: D-psicose <=> D-fructose [Treponema primitia, Treponema primitia ZAS-1]
Substrates and products: D-fructose <=> D-psicose [Treponema primitia, Treponema primitia ZAS-1]; the D-psicose/D-fructose equilibrium ratio of Trpr-DPEase is 28:72. Recombinant enzyme produces D-psicose at a yield of 137.5 g/l from 500 g/l D-fructose [Treponema primitia, Treponema primitia ZAS-1]
Metals and ions: Co2+ (highly activating at 1 mM, essential for the activity of the recombinant enzyme) [Treponema primitia]; Mn2+ (highly activating at 1 mM) [Treponema primitia]; the enzyme is metal-dependent [Treponema primitia]
Inhibitors (-): Ba2+ (inactivation at 1 mM) [Treponema primitia]; Ca2+ (inactivation at 1 mM) [Treponema primitia]; Cu2+ (inactivation at 1 mM) [Treponema primitia]
KM: Michaelis-Menten kinetics [Treponema primitia]; 0.209 mM for D-psicose (pH 8.0, 70°C, recombinant enzyme) [Treponema primitia]; 0.279 mM for D-fructose (pH 8.0, 70°C, recombinant enzyme) [Treponema primitia]
kcat: 292.88 s-1 for D-fructose (pH 8.0, 70°C, recombinant enzyme) [Treponema primitia]; 502.77 s-1 for D-psicose (pH 8.0, 70°C, recombinant enzyme) [Treponema primitia]
kcat/KM: 1049.8 mM-1 s-1 for D-fructose (pH 8.0, 70°C, recombinant enzyme) [Treponema primitia]; 2405.6 mM-1 s-1 for D-psicose (pH 8.0, 70°C, recombinant enzyme) [Treponema primitia]
Specific activity: 227.5 µmol/min/mg (purified recombinant His6-tagged enzyme, pH 8.0, 70°C) [Treponema primitia]
Subunits: x * 33000, recombinant enzyme, SDS-PAGE [Treponema primitia]
pH optimum: 8 (recombinant enzyme) [Treponema primitia]
pH range: 6-9 (over 80% of maximal activity within this range) [Treponema primitia]
Temperature optimum: 70 °C (recombinant enzyme) [Treponema primitia]
pH stability: 6-9 (purified recombinant enzyme, 4°C, 2 h, completely stable) [Treponema primitia]
Thermal stability: 40 °C (purified recombinant His6-tagged enzyme, over 75% activity remaining after 4 h) [Treponema primitia]; 50 °C (purified recombinant His6-tagged enzyme, 7% activity remaining after 4 h) [Treponema primitia]
Cloning: DNA and amino acid sequence determination and analysis, sequence comparisons and phylogenetic tree, recombinant overexpression of His6-tagged enzyme in Escherichia coli strain BL21(DE3) [Treponema primitia]
Purification: recombinant His6-tagged enzyme from Escherichia coli strain BL21(DE3) by nickel affinity chromatography [Treponema primitia]
Application: synthesis (Trpr-DPEase might be appropriate for the industrial production of D-psicose. Comparison of D-psicose productivity of various ketose 3-epimerases, overview) [Treponema primitia]
Names used: Trpr-DPEase [Treponema primitia]

Zhang, W.; Li, H.; Jiang, B.; Zhang, T.; Mu, W. Production of D-allulose from D-glucose by Escherichia coli transformant cells co-expressing D-glucose isomerase and D-psicose 3-epimerase genes (2017), J. Sci. Food. Agric., 97, 3420-3426 .
Organisms: Dorea sp. CAG:317
Natural substrates and products: D-psicose <=> D-fructose
Substrates and products: D-psicose <=> D-fructose (i.e. D-allulose); when the reaction equilibrium is reached, the ratio of D-glucose, D-fructose and D-allulose is approximately 6.5:7:3, respectively
Metals and ions: Co2+ (activates 10.8fold at 1 mM, best divalent cation, dependent on); Mn2+ (activates to 23.1% of the activity with Co2+ at 1 mM); no effect on activity by Mg2+
Inhibitors (-): Ba2+; Ca2+; Cu2+; EDTA (complete inhibition); Fe2+; Ni2+; Zn2+
Variants: on the basis of the Izumoring strategy, D-allulose can be obtained from D-glucose by coupling D-glucose isomerase (GIase) and DPEase, with D-fructose as the intermediate. In this reaction system, D-fructose is firstly converted from D-glucose by GIase, and immediately isomerised to D-allulose by DPEase. Recombinant co-expression with GIase from Acidothermus cellulolyticus from plasmid pETDuet-Dosp-DPE/Acce-GI, optimization of the biotransformation consitions, method, overview. When the reactions reaches equilibrium under optimal conditions,the equilibrium ratio of D-glucose, D-fructose and D-allulose is approximately 6.5:7:3, respectively. The transformation rate is about 18%. The optimum pH of the Acce-GI/Dosp-DPE co-expression system is lower than that of the BGI/RDPE co-expression system, while the optimum temperature is higher than that of the BGI/RDPE co-expression system
pH optimum: 6 (wild-type enzyme); 6.5 (recombinant enzyme overexpressing Escherichia coli cells)
Temperature optimum: 75 °C (recombinant enzyme overexpressing Escherichia coli cells)
Thermal stability: 40 °C (recombinant enzyme in overexpressing Escherichia coli cells, pH 6.5, 64.7%, activity remaining after 18 h); 50 °C (recombinant enzyme in overexpressing Escherichia coli cells, pH 6.5, 58.4% activity remaining after 18 h); 60 °C (recombinant enzyme in overexpressing Escherichia coli cells, pH 6.5, 15.2% activity remaining after 18 h); 70 °C (recombinant enzyme in overexpressing Escherichia coli cells, pH 6.5, 9.3% activity remaining after 30 min, inactivation after 4 h)
Cloning: recombinant enzyme expression in Escherichia coli strain BL21(DE3), co-expression with D-glucose isomerase (GIase) from Acidothermus cellulolyticus from plasmid pETDuet-Dosp-DPE/Acce-GI
Names used: Dosp-DPEase; DPEase

Wen, X.; Lin, H.; Ren, Y.; Li, C.; Zhang, C.; Song, X.; Lin, J.; Lin, J. Optimization for allitol production from D-glucose by using immobilized glucose isomerase and recombinant E. coli expressing D-psicose-3-epimerase, ribitol dehydrogenase and formate dehydrogenase (2020), Biotechnol. Lett., 42, 2135-2145 .
Organisms: Escherichia coli
Substrates and products: D-psicose + NADH + H+ -> allitol + NAD+
Molecular weight: 26000 Da (SDS-PAGE)
Cloning: expression in Escherichia coli
Application: synthesis (the recombinant Escherichia coli expressing D-psicose-3-epimerase (DPE), ribitol dehydrogenase (RDH) and formate dehydrogenase (FDH) is constructed and used together with immobilized GI for allitol bioproduction from D-glucose. The conditions of allitol biotransformation, the cell catalytic activity resistance, the cell cultivation medium, and fed-batch culture conditions are optimized)
Names used: DPE